Pathway figure: Exploring the Wnt signaling pathway in schizophrenia and bipolar disorder
Paper: Exploring the Wnt signaling pathway in schizophrenia and bipolar disorder. Eva Z. Hoseth, et al. Transl Psychiatry. 2018;8:55. PMC5838215, F2
Text mining of the figure suggests these Homo sapiens genes: PSEN1, PRKACA, PRKACB, NLK, DKK1, CREBBP, FZD7, CTNNB1, AXIN1, CSNK2A2, CSNK2B, LRP6, LRP5, SMAD4, CCND3, RBX1, CUL1, SIAH1, DAAM1, PRICKLE1, PRICKLE2, ROCK2, RHOA, RAC1, INVS, RAC2, CAMK2G, PPP3CA, PLCB2, PPP3R1, PRKCB, GSK3B

Caption: Results are given as p-values where significant results (p-values adjusted for multiple testing) are indicated in red/dark blue (for increased/decreased mRNA expression) and nominally significant results (0.001 < p < 0.05) are shown as pink/light blue (for increased/decreased mRNA expression). The figure summarizes relevant genes for the three Wnt pathways (i.e., canonical pathway, non-canonical planar cell polarity pathway, and the non-canonical Wnt/Ca2+pathway). The figure is based on the Wnt signaling pathway in the KEGG database
